Ligand: Chenodeoxycholic acid
Organism: Homo sapiens

Receptors in cell-cell communication lists:
- NR1H4 (Bile acid receptor): listed by MEBOCOST, MetaLinksDB; metabolite nuclear receptor; metabolite activation; metabolite binding; score 991; PMID 20615454
- FPR1 (N-formyl peptide receptor 1): listed by MetaLinksDB; metabolite inhibition
- GPBAR1 (G protein-coupled bile acid receptor 1): listed by MetaLinksDB; metabolite activation; metabolite binding; score 963
- NR0B2 (Nuclear receptor subfamily 0 group B member 2): listed by MetaLinksDB; metabolite activation; score 915